# D-erythro-3-Methylmalate
KEGG compound C06032
Also called: (2R,3S)-3-Methylmalate

## Properties
* Formula: C5H8O5
* Exact mass: 148.0372
* Mol weight: 148.11

## Reactions
* 2-Oxobutanoate + CO2 + NADH + H+ <=> D-erythro-3-Methylmalate + NAD+ (R00994, EC 1.1.1.85)
* 2-Methylmaleate + H2O <=> D-erythro-3-Methylmalate (R03898, EC 4.2.1.35)

## Pathways
* Valine, leucine and isoleucine biosynthesis (map00290)
* C5-Branched dibasic acid metabolism (map00660)
* Metabolic pathways (map01100)
* 2-Oxocarboxylic acid metabolism (map01210)
* Biosynthesis of amino acids (map01230)

## Modules
* Isoleucine biosynthesis, pyruvate => 2-oxobutanoate (M00535)

## Cross-references
* PubChem: 8304
* NIKKAJI: J883.007J
